(R)-pantothenate biosynthesis in Francisella philomiragia subsp. philomiragia (strain ATCC 25017 / CCUG 19701 / FSC 153 / O#319-036)

Class: Cofactor biosynthesis

Sub-pathway: (R)-pantothenate from (R)-pantoate and beta-alanine
Step 1 of 1: Pantothenate synthetase, gene panC (Fphi_1335), UniProt B0TXZ9, EC 6.3.2.1
  (R)-pantoate + beta-alanine + ATP = (R)-pantothenate + AMP + diphosphate + H(+) [RHEA:10912]
  Location: Cytoplasm
  Evidence for the pathway: by sequence model
